MYH9 (Homo sapiens): relations recorded in PhosphoSitePlus

MYH9 has its phosphorylation controlled by CSNK2A1 [PMID 1899200, 9545325, 16083285, 16094384, 16674116, 16964243 and 80 more]; CSNK2B [PMID 1899200, 9545325, 17567956, 21316371, 23312004, 24719451 and 5 more]; PRKCA [PMID 1899200, 9545325, 17567956, 21316371, 23312004, 24719451 and 5 more]; PRKCB [PMID 1899200, 9545325, 17567956, 21316371, 23312004, 24719451 and 5 more]; SRC [PMID 25635050]; TRPM7 [PMID 18394644, 21406692, 21712546, 23312004, 24719451, 27251275].